ansB
Escherichia coli K-12 MG1655, RegulonDB 14.5

Location: 3099682-3100728, reverse strand
Promoter sequences: the transcription start is the capital letter

Genes in order:
1. ansB (b2957): L-asparaginase 2

Transcription units:
- ansB, from promoter ansBp1, start -62 from ansB, sequence tgttacctgcctctaactttgtagatctccaaaatatattcacgttgtaaattgtttaacGtcaaatttcccatacagagc; repressed by Fis; ends at a mapped terminator. Weak evidence, PMID 2407723, 40049517.
- ansB, from promoter ansBp2 (sigma70), start -23 from ansB, sequence tcacgttgtaaattgtttaacgtcaaatttcccatacagagctaagggataatgcgtagcGttcacgtaactggaggaatg; activated by CRP-cyclic-AMP, FNR; ends at a mapped terminator. Weak evidence, PMID 2407723, 2144836, 8748035, 40049517.
